iSF_1195: Exchange
Organism: Shigella flexneri 2a str. 301
5 reactions and 6 genes.

reaction | equation | compartment | EC | gene rule | PMID
Agmatine/putrescine antiporter (periplasm) | Agmatine [periplasm] + Putrescine [cytosol] ⇌ Agmatine [cytosol] + Putrescine [periplasm] | several | - | pheP | -
O-acetyl-L-serine sulfhydrylase | O-Acetyl-L-serine + Thiosulfate → Acetate + S-Sulfo-L-cysteine | cytosol | 2.5.1.47 | cysM | -
Glutathione peridoxase | 2 Reduced glutathione + Hydrogen peroxide → Oxidized glutathione + 2 H2O | cytosol | 1.11.1.9 | btuE | -
Diguanylate cyclase | 2 GTP → Cyclic diguanosine monophosphate + 2 Diphosphate | cytosol | - | ydeZ or ydeY | -
2-hydroxyhepta-2,4-diene-1,7-dioate isomerase | 2-Hydroxyhepta-2-4-dienedioate ⇌ 2-Oxohept-3-ene-1,7-dioate | cytosol | - | hpaG | -